MNXR123692: RXN66-18.c

Reaction: NAD(P) (MNXM137) + 4alpha-carboxy-4beta-methyl-5alpha-cholest-8-en-3beta-ol (MNXM726067) = CO2 (MNXM13) + NAD(P)H (MNXM162231) + 4alpha-methyl-5alpha-cholest-8-en-3-one (MNXM726099)
Not balanced or not checked.
Compounds:
- NAD(P) (MNXM137; metacycM:NAD-P-OR-NOP), C21H25N7O14P2*, charge -1, SMILES [*]O[C@@H]1[C@H](O)[C@@H](COP(=O)([O-])OP(=O)([O-])OC[C@H]2O[C@@H]([N+]3=CC=CC(C(N)=O)=C3)[C@H](O)[C@@H]2O)O[C@H]1N1C=NC2=C(N)N=CN=C21
- 4alpha-carboxy-4beta-methyl-5alpha-cholest-8-en-3beta-ol (MNXM726067; chebi:87047), C29H47O3, charge -1, SMILES CC(C)CCC[C@@H](C)[C@H]1CC[C@H]2C3=C(CC[C@]12C)[C@@]1(C)CC[C@H](O)[C@@](C)(C(=O)[O-])[C@@H]1CC3
- CO2 (MNXM13; chebi:16526), CO2, charge 0, SMILES O=C=O
- NAD(P)H (MNXM162231; metacycM:NADH-P-OR-NOP), C21H26N7O14P2*, charge -2, SMILES [*]O[C@@H]1[C@H](O)[C@@H](COP(=O)([O-])OP(=O)([O-])OC[C@H]2O[C@@H](N3C=CCC(C(N)=O)=C3)[C@H](O)[C@@H]2O)O[C@H]1N1C=NC2=C1N=CN=C2N
- 4alpha-methyl-5alpha-cholest-8-en-3-one (MNXM726099; chebi:87050), C28H46O, charge 0, SMILES CC(C)CCC[C@@H](C)[C@H]1CC[C@H]2C3=C(CC[C@]12C)[C@@]1(C)CCC(=O)[C@@H](C)[C@@H]1CC3
EC numbers: 1.1.1.170 (3beta-hydroxysteroid-4alpha-carboxylate 3-dehydrogenase (decarboxylating))

The same reaction in each source database:
- MetaCyc RXN66-18: 4alpha-carboxy-4beta-methyl-5alpha-cholesta-8-en-3beta-ol + NAD(P)+ => 4alpha-methyl-5alpha-cholesta-8-en-3-one + NAD(P)H + CO2
- ModelSEED rxn26837 (RXN66-18.c): 4alpha-carboxy-4beta-methyl-5alpha-cholesta-8-en-3beta-ol + NAD-P-OR-NOP = CO2 + 4alpha-methyl-5alpha-cholesta-8-en-3-one + NADH-P-OR-NOP
